Text mining of the figure suggests these Homo sapiens genes: GHITM, LETM1, MICU2, MCU
Text mining of the figure suggests these Mus musculus genes: Ghitm, Letm1, Micu2, Mcu

Caption: Diagram of Ca2+ signaling pathways in a cell. Extracellular [Ca2+] is measured on a millimolar scale, whereas cytoplasmic [Ca2+] is closer to 100 nM. Calcium flux across the plasma membrane (PM) is mediated by a number of Ca2+‐permeable channels and transporters. VGCC, voltage gated Ca2+ channels, allow Ca2+ entry in a voltage‐dependent manner. PMCA, plasma membrane Ca2+ ATPases, export Ca2+ from the cytosol at the cost of ATP. GPCR, G‐protein coupled receptors, may couple with the Gq G‐protein that activates PLC (phospholipase C) to release diacylglycerol (DAG) and inositol‐1,4,5‐trisphosphate (IP3), activating protein kinase C (PKC) and the IP3 receptor (IP3R) on the endoplasmic reticulum to increase intracellular Ca2+ signaling. The ER has a resting [Ca2+] of ~ 0.1–1 mM. IP3R and RYR (ryanodine receptors) mediate efflux from the ER, while the sarco‐endoplasmic reticulum Ca2+ ATPase (SERCA) mediates Ca2+ uptake. When ER stores are depleted, STIM in the ER and ORAI in the PM coordinate to allow ER refilling. Mitochondrial [Ca2+] varies between ~ 100–500 nM at rest. In the outer mitochondrial membrane (OMM), the large‐pore voltage‐dependent anion channel (VDAC) provides a pathway for Ca2+ to enter the intermembrane space (IMS). In the mitochondrial inner membrane (IMM), the mitochondrial Ca2+ uniporter (MCU) complex mediates Ca2+ uptake. Another channel or transporter may contribute to uptake as well, but the molecular identity of such a transporter is not currently known. The Na+/Ca++ exchanger (NCLX) is known to mediate Ca2+ efflux from the mitochondrial matrix (MM) to the IMS, and GHITM and LETM1 have also been suggested to be involved in mitochondrial Ca2+ efflux
Paper: Mitochondrial Ca2+ in Cancer Growth and Metabolism. Jillian S. Weissenrieder, et al. J Cell Physiol. 2025 Sep 23;240(9). PMC12455693, F1
Pathway figure: Diagram of Ca2+ signaling pathways in a cell
